BOUCHABKE-COUSSA_ESK1-5/WT(-2.5<RATIO<-1.5)_UP_WT_DN
Arabidopsis thaliana, PlantGSEA

Genes between 3 to 5 x less expressed in esk1-5 than in wild type (-2.5 < ratio < -1.5) and weakly expressed in wild type (File 1 PubmedID:19061521)

Collection: Literature

Genes (18):
AT1G67750, AT5G02890, SOFL1, EXL5, SKU5, AT5G16250, HTA11, NEET, RKL1, AT1G66940, AT2G34510, FLA7, AT3G16660, CSD2, UPP, LTPG2, ENODL17, 4CL3
